Possible Homo sapiens genes, matched automatically to the figure's text: IARS1, IRS1, IRS2, IRS4, ULK1, APRT, MFAP1, ATP8A2, PRKAA1, PRKAA2, PRKAB1, PRKAB2, PRKAG1, PRKAG2, PRKAG3

Caption: Important molecular signals controlling autophagy in DHC. Cardiac autophagy is inhibited by diabetes. AMPK is inhibited, and mTOR is activated in T1D and T2D, which then deactivates ULK1, a kinase required to begin autophagy. The autophagy process is initiated following mTOR inhibition or activation of the AMPK signalling pathway.
Paper: Autophagy and mitophagy as potential therapeutic targets in diabetic heart condition: Harnessing the power of nanotheranostics. Sagnik Nag, et al. Asian J Pharm Sci. 2024 Jun;19(3):100927. PMC11214300, F1
Pathway figure: Autophagy and mitophagy as potential therapeutic targets in diabetic heart condition: Harnessing the power of nanotheranostics
